Ligand: KBP-088
Type: peptide

Targets:
- AMY3 receptor [CALCR|RAMP3] (agonist; pEC50 9.4; human; PMID 26908506)
- CT receptor [CALCR] (agonist; pEC50 8.4; human; PMID 26908506)